RHEA:31479: soyasapogenol glucuronosyltransferase

Enzyme classification: EC 2.4.1.262, soyasapogenol glucuronosyltransferase
Equation: soyasapogenol A + UDP-alpha-D-glucuronate = soyasapogenol A 3-O-beta-D-glucuronate + UDP + H(+)
Left side:
- soyasapogenol A: CHEBI:62440; formula C30H50O4, charge 0; SMILES CC1(C)C[C@H]2C3=CC[C@@H]4[C@@]5(C)CC[C@H](O)[C@](C)(CO)[C@@H]5CC[C@@]4(C)[C@]3(C)CC[C@@]2(C)[C@H](O)[C@@H]1O
- UDP-alpha-D-glucuronate [UDP-α-D-glucuronate(3−)]: CHEBI:58052; formula C15H19N2O18P2, charge -3; SMILES O=C([O-])[C@H]1O[C@H](OP(=O)([O-])OP(=O)([O-])OC[C@H]2O[C@@H](n3ccc(=O)[nH]c3=O)[C@H](O)[C@@H]2O)[C@H](O)[C@@H](O)[C@@H]1O
Right side:
- soyasapogenol A 3-O-beta-D-glucuronate [soyasapogenol A 3-O-β-glucuronate]: CHEBI:62443; formula C36H57O10, charge -1; SMILES CC1(C)C[C@H]2C3=CC[C@@H]4[C@@]5(C)CC[C@H](O[C@@H]6O[C@H](C(=O)[O-])[C@@H](O)[C@H](O)[C@H]6O)[C@](C)(CO)[C@@H]5CC[C@@]4(C)[C@]3(C)CC[C@@]2(C)[C@H](O)[C@@H]1O
- UDP [UDP(3−)]: CHEBI:58223; formula C9H11N2O12P2, charge -3; SMILES O=c1ccn([C@@H]2O[C@H](COP(=O)([O-])OP(=O)([O-])[O-])[C@@H](O)[C@H]2O)c(=O)[nH]1
- H(+) [hydron]: CHEBI:15378; formula H, charge 1; SMILES [H+]
Reaction SMILES (left to right): [H][C@]12C/C=C3/[C@]4([H])CC(C)(C)[C@@H](O)[C@@H](O)[C@]4(C)CC[C@@]3(C)[C@]1(C)CC[C@]1([H])[C@]2(C)CC[C@H](O)[C@]1(C)CO.O=C1C=CN([C@@H]2O[C@H](COP(=O)([O-])OP(=O)([O-])O[C@H]3O[C@H](C(=O)[O-])[C@@H](O)[C@H](O)[C@H]3O)[C@@H](O)[C@H]2O)C(=O)N1>>[H][C@]12C/C=C3/[C@]4([H])CC(C)(C)[C@@H](O)[C@@H](O)[C@]4(C)CC[C@@]3(C)[C@]1(C)CC[C@]1([H])[C@]2(C)CC[C@H](O[C@@H]2O[C@H](C(=O)[O-])[C@@H](O)[C@H](O)[C@H]2O)[C@]1(C)CO.O=C1C=CN([C@@H]2O[C@H](COP(=O)([O-])OP(=O)([O-])[O-])[C@@H](O)[C@H]2O)C(=O)N1.[H+]
Status: approved, chemically balanced.
Gene Ontology function: GO:0106388 rRNA small subunit aminocarboxypropyltransferase activity
Cross-references: MetaCyc RXN-14287
Specific form of: N(1)-methylpseudouridine(1248) in human 18S rRNA + S-adenosyl-L-methionine = N(1)-methyl-N(3)-[(3S)-3-amino-3-carboxypropyl]pseudouridine(1248) in human 18S rRNA + S-methyl-5'-thioadenosine + H(+) (RHEA:63292)

Literature: PMID:12172845
